MNXR178137: DCUS-RXN.c

Reaction: ATP (MNXM3) + DCUS-MONOMER (MNXM507568) = ADP (MNXM40333) + PHOSPHO-DCUS-MONOMER (MNXM680524)
Not balanced or not checked.
Compounds:
- ATP (MNXM3; chebi:30616), C10H12N5O13P3, charge -4, SMILES NC1=NC=NC2=C1N=CN2[C@@H]1O[C@H](COP(=O)([O-])OP(=O)([O-])OP(=O)([O-])[O-])[C@@H](O)[C@H]1O
- DCUS-MONOMER (MNXM507568; seedM:cpd29197)
- ADP (MNXM40333; chebi:456216), C10H12N5O10P2, charge -3, SMILES NC1=NC=NC2=C1N=CN2[C@@H]1O[C@H](COP(=O)([O-])OP(=O)([O-])[O-])[C@@H](O)[C@H]1O
- PHOSPHO-DCUS-MONOMER (MNXM680524; seedM:cpd29500)

The same reaction in each source database:
- ModelSEED rxn27782 (DCUS-RXN.c): ATP + DCUS-MONOMER = ADP + PHOSPHO-DCUS-MONOMER
